Reaction: N-acetyl-beta-neuraminate + Keratan sulfate II (core 2-linked), degradation product 1 = Keratan sulfate II (core 2-linked) + H2O
Not balanced or not checked.
Compounds:
- N-acetyl-beta-neuraminate (MNXM1106047; chebi:58705), C11H18NO9, charge -1, SMILES CC(=O)N[C@H]1[C@H]([C@H](O)[C@H](O)CO)O[C@](O)(C(=O)[O-])C[C@@H]1O
- Keratan sulfate II (core 2-linked), degradation product 1 (MNXM11999; biggM:ksii_core2_deg1)
- Keratan sulfate II (core 2-linked) (MNXM7463; biggM:ksii_core2)
- H2O (WATER; mnx:WATER), H2O, charge 0, SMILES [H]O[H]

The same reaction in each source database:
- BiGG: N-Acetylneuraminate + Keratan sulfate II (core 2-linked), degradation product 1 = H2O H2O + Keratan sulfate II (core 2-linked)

Names: Sialidase, lysosomal

Source identifiers: BiGG SIAASE3ly
MetaNetX MNXR104387
